SNAI3
Type: protein
Organism: Homo sapiens
Identifier: Q3KNW1
Protein name: Zinc finger protein SNAI3

Curated causal relations that act on it:
- RUNX2 (Runt-related transcription factor 2) increases the expression of SNAI3 by transcriptional regulation (indirect).
  Evidence (PMID 22641097; Homo sapiens, thyroid cancer cell line): Effective silencing of Runx2 by short interfering RNA (siRNA) demonstrated downregulation of EMT-related molecules (SNAI2, SNAI3 and TWIST1), MMP2 and vasculogenic factors (VEGFA and VEGFC) in thyroid carcinoma cells.